dimeric naphthopyrones biosynthetic gene cluster (FunBGCs FBGC00142)

Organism: Aschersonia paraphysata BCC 11964
Core enzymes: NR-PKS

Genes, in cluster order
- ashL (QDK64758.1): laccase AshL
- ashT (QDK64761.1): major facilitator superfamily transporter AshT
- ashZ (QDK64759.1): dehydratase AshZ
- ashP (QDK64760.1): polyketide synthase AshP

References: PMID 31050129, doi:10.1002/anie.201903759